Reaction: (22R,23R)-22,23-dihydroxycampest-4-en-3-one = 3-dehydro-6-deoxoteasterone
Not balanced or not checked.
Compounds:
- (22R,23R)-22,23-dihydroxycampest-4-en-3-one (MNXM1371908; chebi:80402), C28H46O3, charge 0, SMILES CC(C)[C@H](C)[C@@H](O)[C@H](O)[C@@H](C)[C@H]1CC[C@H]2[C@@H]3CCC4=CC(=O)CC[C@]4(C)[C@H]3CC[C@]12C
- 3-dehydro-6-deoxoteasterone (MNXM732213; chebi:20710), C28H48O3, charge 0, SMILES CC(C)[C@H](C)[C@@H](O)[C@H](O)[C@@H](C)[C@H]1CC[C@H]2[C@@H]3CC[C@H]4CC(=O)CC[C@]4(C)[C@H]3CC[C@]12C

The same reaction in each source database:
- ModelSEED: 2 H+ + (22R,23R)-22,23-Dihydroxy-campest-4-en-3-one = 3-Dehydro-6-deoxoteasterone

Names: R07790

Source identifiers: ModelSEED rxn15704
MetaNetX MNXR173537
